One subsystem of iCstr1116FB23 (BioModels MODEL2304270004), a genome-scale metabolic model of Corynebacterium striatum: 1 reaction and 2 genes.

- 2-Oxoglutarate + L-Tyrosine <-> 3-(4-Hydroxyphenyl)pyruvate + L-Glutamate in the default. Tyrosine transaminase (EC 2.6.1.1, 2.6.1.5, 2.6.1.57, 2.6.1.9), encoded by I6I73_09020 or I6I73_05035.

Subsystem: Isoquinoline alkaloid biosynthesis